# SACM1L, SAC1 suppressor of actin mutations 1-like (yeast) (Macaca mulatta)

Lipid-related gene in the LIPID MAPS Proteome Database (LMP014792). Gene ID 714107. UniProt F7CVR8.

Alternate names: phosphatidylinositide phosphatase SAC1;
Map Location: chromosome:2
GO function: phosphoric ester hydrolase activity (IEA)
Domains: SAC domain